L-proline biosynthesis in Shigella flexneri

Class: Amino-acid biosynthesis

Sub-pathway: L-glutamate 5-semialdehyde from L-glutamate
Step 1 of 2: Glutamate 5-kinase, gene proB (SF0292), UniProt Q7UDL2, EC 2.7.2.11
  L-glutamate + ATP = L-glutamyl 5-phosphate + ADP [RHEA:14877]
  Location: Cytoplasm
  Function: Catalyzes the transfer of a phosphate group to glutamate to form L-glutamate 5-phosphate.
  Evidence for the pathway: by sequence model
Step 2 of 2: Gamma-glutamyl phosphate reductase, gene proA (SF0293), UniProt Q83SH9, EC 1.2.1.41
  L-glutamate 5-semialdehyde + phosphate + NADP(+) = L-glutamyl 5-phosphate + NADPH + H(+) [RHEA:19541]
  Location: Cytoplasm
  Function: Catalyzes the NADPH-dependent reduction of L-glutamate 5-phosphate into L-glutamate 5-semialdehyde and phosphate. The product spontaneously undergoes cyclization to form 1-pyrroline-5-carboxylate.
  Evidence for the pathway: by sequence model

Sub-pathway: L-proline from L-glutamate 5-semialdehyde
Step 1 of 1: Pyrroline-5-carboxylate reductase, gene proC (SF0322), UniProt P0A9L9, EC 1.5.1.2
  L-proline + NADP(+) = (S)-1-pyrroline-5-carboxylate + NADPH + 2 H(+) [RHEA:14109]
  L-proline + NAD(+) = (S)-1-pyrroline-5-carboxylate + NADH + 2 H(+) [RHEA:14105]
  Location: Cytoplasm
  Evidence for the pathway: by sequence model
